CCL1: innate immunity interactions
Curated in InnateDB. Organism: Homo sapiens.

- STAT6 physically associates with CCL1 gene (physical association; CCL1 DNA). chromatin immunoprecipitation assay, epithelial cell of lung, lung adenocarcinoma cell line, PMID 21801248